PAK2: innate immunity interactions
Curated in InnateDB. Organism: Homo sapiens.

- PAK2 phosphorylates MYLK (phosphorylation reaction; PAK2 as enzyme, MYLK as enzyme target). protein kinase assay, PMID 10748018